TRIM41: innate immunity interactions
Curated in InnateDB. Organism: Homo sapiens.

- APP physically associates with TRIM41 (physical association). protein array, PMID 21832049